Phosphatidylinositol and phosphatidic acid transport by PITPNM1 in ER-PM MCS (response to PLC) (Human)
GO-CAM causal activity model. Organism: Homo sapiens.

Activities in causal order:
1. endoplasmic reticulum-plasma membrane adaptor activity, enabled by VAPB [PMID 26028218]
   input: PITPNM1 [GO_REF:0000024]
   occurs in: endoplasmic reticulum-plasma membrane contact site [GO_REF:0000024]
   part of: 1-phosphatidyl-1D-myo-inositol 4,5-bisphosphate metabolic process [GO_REF:0000024]
   directly positively regulates (+) step 2 (PITPNM1 phospholipid transfer activity) [GO_REF:0000024]
2. phospholipid transfer activity, enabled by PITPNM1 [PMID 26028218]
   1-phosphatidyl-1D-myo-inositol(1-) (located in cytoplasmic side of endoplasmic reticulum membrane) + 1,2-diacyl-sn-glycerol 3-phosphate(2-) (located in cytoplasmic side of plasma membrane) => 1-phosphatidyl-1D-myo-inositol(1-) (located in cytoplasmic side of plasma membrane) + 1,2-diacyl-sn-glycerol 3-phosphate(2-) (located in cytoplasmic side of endoplasmic reticulum membrane) [PMID 22822086, PMID 26028218]
   occurs in: endoplasmic reticulum-plasma membrane contact site [PMID 26028218]
   part of: 1-phosphatidyl-1D-myo-inositol 4,5-bisphosphate metabolic process [PMID 26028218]

Gene products: PITPNM1, VAPB